A human disease entry

Genes
(PLOSL1) DAP12 (transmembrane immune signaling adaptor TYROBP)
(PLOSL2) TREM2 (triggering receptor expressed on myeloid cells 2)

Pathways
Osteoclast differentiation (hsa04380)

This disease is Nasu-Hakola disease.
KEGG disease H00438
Also called: Polycystic lipomembranous osteodysplasia with sclerosing leukoencephalopathy
Category: Inherited metabolic disorder

Polycystic lipomembranous osteodysplasia with sclerosing leukoencephalopathy (PLOSL), or Nasu-Hakola disease is an autosomal recessive inherited disorder. It is characterized by repeated fractures occurring during adolescence and progressive presenile dementia in the fourth decade. The disease is caused by a mutation in the TREM2 or DAP12 gene that regulates osteoclast differentiation. TREM2-DAP12 is also expressed by microglia, thus neurological impairments seen in this disease are considered to be directly caused by microglial dysfunction.

Classification
Human diseases in ICD-11 classification > 08 Diseases of the nervous system > Multiple sclerosis or other white matter disorders > 8A44  Leukodystrophies

Cross-references
ICD-11: 8A44.3
MeSH: C536329
OMIM: 221770 618193

References
Kaneko M et al. Nasu-Hakola disease: The first case reported by Nasu and review: The 50th Anniversary of Japanese Society of Neuropathology. Neuropathology 30:463-70 (2010) doi:10.1111/j.1440-1789.2010.01127.x
Bianchin MM et al. Nasu-Hakola disease and primary microglial dysfunction. Nat Rev Neurol 6:2 p following 523 (2010) doi:10.1038/nrneurol.2010.17-c1
Paloneva J et al. Polycystic Lipomembranous Osteodysplasia with Sclerosing Leukoencephalopathy (PLOSL) GeneReviews (1993)
